lipopolysaccharide A
Rattus norvegicus, Comparative Toxicogenomics Database, MeSH C082161

Lipopolysaccharide A results in decreased secretion of protein:
- Fth1 (PMID 16958088)

Interactions in context:
- lipopolysaccharide A promotes the reaction [Iron results in increased secretion of IL1B protein] (PMID 16958088)
- lipopolysaccharide A promotes the reaction [Iron results in increased secretion of TNF protein] (PMID 16958088)
